Deep-proteome mapping of WM-266-4 human metastatic melanoma cells: From oncogenic addiction to druggable targets
Deep-proteome mapping of WM-266-4 human metastatic melanoma cells: From oncogenic addiction to druggable targets. Eumorphia G. Konstantakou, et al. PLoS One. 2017;12(2):e0171512. PMC5291375, Fig 3

Orange boxes: WM-266-4 melanoma proteins that have been identified in the present study. Green boxes: proteins that have been missed in this study (for either technical or biological reasons). Red fonts indicate protein products of oncogenes or tumor suppressor genes involved in each disease. The bioinformatics sub-routine employed was the KEGG pathway maps.

Possible Homo sapiens genes, matched automatically to the figure's text: PTEN, BAD, FHIT, MAL
